Organism: Methanococcus maripaludis (strain DSM 14266 / JCM 13030 / NBRC 101832 / S2 / LL)

Member: Nitrogenase iron-molybdenum cofactor biosynthesis protein NifE, gene nifE (MMP0858), UniProt P0CW55
  Function: This protein may play a role in the biosynthesis of the prosthetic group of nitrogenase (FeMo cofactor).

Pathway: Fe-Mo cofactor biosynthesis (cofactor biosynthesis) in Methanococcus maripaludis (strain DSM 14266 / JCM 13030 / NBRC 101832 / S2 / LL).
